ROCK2
Organism: Homo sapiens
Modification: phosphorylation
Protein name: Rho-associated protein kinase 2

Substrates and sites (the sources may list a subunit or partner of the modifying enzyme):
ADD1: Thr445 [HPRD, KEA, PhosphoSite, dbPTM, phosphoELM; PMID 10209029]; Thr480 [KEA, dbPTM; PMID 10209029]; Thr511 [HPRD, phosphoELM]
APP: Thr654 [PhosphoSite]; Thr729 [PhosphoSite, REACH; PMID 24305806]
BACE1: Ser498 [HPRD, PhosphoSite, phosphoELM]
CFL1: Ser3 [PhosphoSite]
CNN3: Ser293 [PhosphoSite]
DAB2: Ser723 [PhosphoSite]
DES: Thr17 [HPRD, KEA, PhosphoSite, phosphoELM; PMID 10574968, 12686604]; Thr76 [HPRD, KEA, PhosphoSite, phosphoELM; PMID 10574968]; Thr77 [HPRD, KEA, PhosphoSite, phosphoELM; PMID 10574968]
DPYSL2: Thr555 [KEA, PhosphoSite, SIGNOR, phosphoELM; PMID 10818093]
EEF1A1: Thr432 [HPRD, PhosphoSite, Sparser, phosphoELM; PMID 29353861]
EZR: Thr567 [KEA, REACH, Sparser; PMID 9456324, 21242007, 32647287]
GFAP: Thr7 [HPRD, KEA, PhosphoSite, phosphoELM; PMID 12177195, 12686604, 9099667]; Ser13 [HPRD, KEA, PhosphoSite, phosphoELM; PMID 12177195, 12686604, 2114109, 2155236, 7822264, 9099667]; Ser17 [KEA; PMID 12177195, 2114109, 2155236, 7822264]; Ser38 [HPRD, KEA, PhosphoSite, phosphoELM; PMID 12177195, 12686604, 2114109, 2155236, 7822264, 9099667]
IRF4: Ser447 [SIGNOR; PMID 20697158]; Ser448 [SIGNOR; PMID 20697158]
LIMK1: Thr508 [HPRD, KEA, PhosphoSite, REACH, Sparser, phosphoELM; PMID 10559936, 10652353, 11340065, 12919678, 23601011]
LIMK2: Thr484 [KEA, PhosphoSite, phosphoELM; PMID 11018042, 11171090, 11340065]; Thr505 [KEA, PhosphoSite, REACH, Sparser; PMID 11018042, 11171090, 11340065, 23601011]
MSN: Thr558 [HPRD, KEA, NCI-PID, PhosphoSite, REACH, RLIMS-P, Sparser, dbPTM, phosphoELM; PMID 15634677, 19144319, 9456324, 9516463, 9856983, 16601072, 18493596, 21242007, 22479572, 19255442]
MYL2: Ser15 [PhosphoSite, RLIMS-P; PMID 25412762]
MYL9: Thr19 [PhosphoSite, REACH, SIGNOR; PMID 27573465, 8702756]; Ser20 [SIGNOR; PMID 8702756]
NCF1: Ser345 [PhosphoSite]
NFATC1: Ser241 [PhosphoSite]
PPP1R12A: Thr696 [HPRD, PhosphoSite, REACH, Sparser, phosphoELM; PMID 19997641, 21242007, 26701920, 27251065, 28657365, 33482876]; Ser852 [REACH, Sparser, dbPTM; PMID 21242007, 27251065, 11331307]; Thr853 [HPRD, KEA, PhosphoSite, REACH, SIGNOR, Sparser; PMID 10601309, 11931630, 12220642, 12563012, 12600888, 21242007, 26701920, 27251065, 27927737, 29955616, 34085177]
PPP1R12C: Thr560 [dbPTM; PMID 11399775, 17525332]
PPP1R14A: Thr38 [HPRD, KEA, PhosphoSite, SIGNOR, phosphoELM; PMID 12563012, 32471307]
PPP1R14B: Thr57 [HPRD, PhosphoSite, phosphoELM]
RDX: Thr564 [HPRD, KEA, PhosphoSite, REACH, phosphoELM; PMID 9456324, 21242007]; Thr573 [HPRD, KEA, phosphoELM; PMID 9456324]
ROCK2: Ser1366 [PhosphoSite, REACH, RLIMS-P; PMID 25288205, 26626121]; Ser1374 [PhosphoSite]; Ser1379 [PhosphoSite]
SH3GL2: Thr14 [NCI-PID, PhosphoSite, SIGNOR; PMID 16164598]
SLC9A1: Thr653 [PhosphoSite, REACH; PMID 25578862]
SORL1: Ser2206 [PhosphoSite, REACH, Sparser, dbPTM; PMID 22621900, 23264752, 31892243, 21147781]
SRF: Thr159 [PhosphoSite, phosphoELM]
VIM: Ser72 [HPRD, KEA, NCI-PID, PhosphoSite, RLIMS-P, Sparser, dbPTM, phosphoELM; PMID 9565595, 12458200, 15676024, 33525953, 14762106, 18669648, 19007248]; Ser73 [KEA; PMID 11420699, 11895474, 12458200, 14722118, 17081983]